MNXR105501: ATP-binding Cassette (ABC)

Reaction: Glutathionyl-leuc4 (MNXM162246) [side 1] + H(+) (MNXM1) [side 2] + ADP (MNXM40333) [side 2] + phosphate (MNXM9) [side 2] = Glutathionyl-leuc4 (MNXM162246) [side 2] + ATP (MNXM3) [side 2] + H2O (WATER) [side 2]
Mass and charge balanced. Transport between compartments.
EC numbers: 3.A.1.208.15

The same reaction in each source database:
- BiGG r1531 (ATP-binding Cassette (ABC)): ADP C10H12N5O10P2 [cytosol] + 2 H+ [cytosol] + Phosphate [cytosol] + Glutathionyl-leuc4 [extracellular] = ATP C10H12N5O13P3 [cytosol] + H2O H2O [cytosol] + Glutathionyl-leuc4 [cytosol]
- BiGG r1531_1 (ATP-Binding Cassette (ABC)): ADP C10H12N5O10P2 [cytosol] + H+ [cytosol] + Phosphate [cytosol] + Glutathionyl-leuc4 [extracellular] = ATP C10H12N5O13P3 [cytosol] + H2O H2O [cytosol] + Glutathionyl-leuc4 [cytosol]
